D-lactate to cytochrome bo oxidase electron transfer

Organisms with evidence: Escherichia coli str. K-12 substr. MG1655, Escherichia coli K-12
Source: MetaCyc

Reaction steps:
1. a ubiquinone [out] + (R)-lactate => an ubiquinol [out] + pyruvate (EC 1.1.5.12; DLACTDEHYDROGFAD-RXN)
   enzyme: D-lactate dehydrogenase (quionone) [Escherichia coli], encoded by dld (b2133); cofactors: FAD; activated by a phospholipid; inhibited by 2-hydroxy-3-butynoate, oxamate (competitive), oxalate (competitive); located in inner membrane (sensu Gram-negative Bacteria)
2. oxygen + 5 H+ + 2 ubiquinol => 2 H2O + 2 ubiquinone + 5 H+ [out] (EC 7.1.1.3; RXN0-5268)
   enzyme: ubiquinol oxidase (H+-transporting) [Escherichia coli], encoded by cyoD (b0429) + cyoA (b0432) + cyoB (b0431) + cyoC (b0430); cofactors: heme o, Cu2+, protoheme; activated by a phospholipid; inhibited by nitric oxide, 2-n-heptyl-4-hydroxyquinoline-N-oxide, N,N-Dimethylformamide (noncompetitive), Co2+, N,N-dimethylacetamide (noncompetitive), Cd2+, piericidin A, Zn2+, azide, formamide (noncompetitive), hydroxylamine, potassium cyanide, hydrogen sulfide

Genes (5): dld, cyoD, cyoA, cyoB, cyoC

Identifier: PWY0-1565
Pathway class: Aerobic Respiration; Electron Transfer Chains
Expected taxonomic range: Bacteria; Archaea
